Endoplasmic Reticulum Stress Response in Pollen Development and Heat Stress Tolerance
The Role of Endoplasmic Reticulum Stress Response in Pollen Development and Heat Stress Tolerance. Mohan B. Singh, et al. Front Plant Sci. 2021;12:661062. PMC8079734, F1

An overview of the functioning of plant ER stress signaling in response to heat stress. A branch of the UPR signaling pathway involves ER transmembrane sensor, IRE1, that propagates the UPR signal from ER to the cytosol. Association with luminal BIP keeps IRE1 in an inactive monomer form. Under ER stress conditions, BIP dissociates from the sensor end of IRE1 to facilitate the folding of the accumulated unfolded proteins. The binding of unfolded proteins to the luminal domain of IRE1 triggers dimerization (or oligomerization) and activation of RNase activity that cleaves bZIP60(u) mRNA resulting in a spliced variant bZIP60(s). Translation of the spliced variant leads to the synthesis of active bZIP60 TF protein whose transport to nucleus activates the stress-responsive genes. Another function of IRE1 is IRE1-Dependent RNA Decay (RIDD) that involves degradation of ribosome-associated RNAs encoding secretory proteins. Dissociation of BIP from ER-anchored transcription factors bZIP28/17 results in their mobilization to Golgi. In the Golgi, these TFs are processed to bZIP17(p) and bZIP28 (p) by S1P and S2P proteases to release cytosolic facing domains that are further transported to the nucleus. In the nucleus, bZIP28/17 bind to ER stress response elements to upregulate the transcription of UPR genes. Another branch of UPR involves an ER-resident transcription factor, BAG7. BAG7 is involved in UPR in response to heat and cold stress conditions by acting as a co-chaperone to prevent the accumulation of unfolded proteins. Under heat stress conditions, BAG7 is sumoylated, released from ER by protease and then translocated to the nucleus where it interacts with WRKY29 to regulate BAG7 and other chaperone expression.
